2-dehydro-3-deoxy-L-galactonate:NAD+ 5-oxidoreductase
KEGG reaction R11035

Equation:
2-Dehydro-3-deoxy-L-galactonate + NAD+ <=> (4S)-4,6-Dihydroxy-2,5-dioxohexanoate + NADH + H+

Compounds:
  NAD+ (C00003, C21H28N7O14P2)
  NADH (C00004, C21H29N7O14P2)
  H+ (C00080, H)
  (4S)-4,6-Dihydroxy-2,5-dioxohexanoate (C04349, C6H8O6)
  2-Dehydro-3-deoxy-L-galactonate (C20680, C6H10O6)

Substrate-product pairs:
  NAD+ / NADH (RC00001)
  (4S)-4,6-Dihydroxy-2,5-dioxohexanoate / 2-Dehydro-3-deoxy-L-galactonate (RC00089)

Pathways:
  Pentose and glucuronate interconversions (map00040)
  Metabolic pathways (map01100)
  Microbial metabolism in diverse environments (map01120)

Enzymes:
  2-dehydro-3-deoxy-L-galactonate 5-dehydrogenase (EC 1.1.1.389)

Orthologs:
  2-dehydro-3-deoxy-L-galactonate 5-dehydrogenase (K28749)

Cross-references:
  RHEA: 47991
